Organism: Clostridium botulinum (strain ATCC 19397 / Type A)

Sub-pathway: chorismate from D-erythrose 4-phosphate and phosphoenolpyruvate
Step 3 of 7: 3-dehydroquinate dehydratase, gene aroQ (CLB_1835), UniProt A7FUV3, EC 4.2.1.10
  3-dehydroquinate = 3-dehydroshikimate + H2O [RHEA:21096]
  Function: Catalyzes a trans-dehydration via an enolate intermediate.
  Evidence for the pathway: by sequence model
Step 4 of 7: Shikimate dehydrogenase (NADP(+)), gene aroE (CLB_2416), UniProt A7FWA9, EC 1.1.1.25
  shikimate + NADP(+) = 3-dehydroshikimate + NADPH + H(+) [RHEA:17737]
  Function: Involved in the biosynthesis of the chorismate, which leads to the biosynthesis of aromatic amino acids. Catalyzes the reversible NADPH linked reduction of 3-dehydroshikimate (DHSA) to yield shikimate (SA).
  Evidence for the pathway: by sequence model
Step 5 of 7: Shikimate kinase, gene aroK (CLB_1836), UniProt A7FUV4, EC 2.7.1.71
  shikimate + ATP = 3-phosphoshikimate + ADP + H(+) [RHEA:13121]
  Cofactors: Mg(2+)
  Location: Cytoplasm
  Function: Catalyzes the specific phosphorylation of the 3-hydroxyl group of shikimic acid using ATP as a cosubstrate.
  Evidence for the pathway: by sequence model

Pathway: chorismate biosynthesis (metabolic intermediate biosynthesis) in Clostridium botulinum (strain ATCC 19397 / Type A).
